fructose 1,6-bisphosphatase 2 (Fructose-1,6-bisphosphatase class 2, glpX, UniProt P0A9C9)

Organism: Escherichia coli K-12
EC: 3.1.3.11
Copies in the complex: 2

Function
Involved in glycerol metabolic process. D-fructose 1,6-bisphosphate + H(2)O = D- fructose 6-phosphate + phosphate.

Reactions catalysed
Fructose 6-phosphate + Phosphate => Fructose 1,6-bisphosphate + Water